MNXR132822: (S)-mandelate dehydrogenase

Reaction: (2R)-hydroxy-4-methylpentanoate (MNXM1106763) + FMN (MNXM1364147) = FMNH2 (MNXM1107623) + 2 H(+) (MNXM1) + 4-methyl-2-oxopentanoate (MNXM404)
Mass and charge balanced.
Compounds:
- (2R)-hydroxy-4-methylpentanoate (MNXM1106763; chebi:55535), C6H11O3, charge -1, SMILES CC(C)C[C@@H](O)C(=O)[O-]
- FMN (MNXM1364147; chebi:17621), C17H21N4O9P, charge 0, SMILES CC1=C(C)C=C2C(=C1)N=C1C(=O)NC(=O)N=C1N2C[C@H](O)[C@H](O)[C@H](O)COP(=O)(O)O
- FMNH2 (MNXM1107623; chebi:57618), C17H21N4O9P, charge -2, SMILES CC1=C(C)C=C2C(=C1)NC1=C(NC(=O)NC1=O)N2C[C@H](O)[C@H](O)[C@H](O)COP(=O)([O-])[O-]
- H(+) (MNXM1; mnx:PROTON), H, charge 1, SMILES [H+]
- 4-methyl-2-oxopentanoate (MNXM404; chebi:17865), C6H9O3, charge -1, SMILES CC(C)CC(=O)C(=O)[O-]
EC numbers: 1.1.99.31 ((S)-mandelate dehydrogenase)

The same reaction in each source database:
- SABIO-RK 6617: Riboflavin-5-phosphate + 2-Hydroxyisocaproate = 4-Methyl-2-oxopentanoate + Reduced FMN
